beta-eudesmol
Mus musculus, Comparative Toxicogenomics Database, MeSH C051082

Interactions in context:
- beta-eudesmol inhibits the reaction [OVAL protein results in increased cleavage of and results in increased activity of CASP1 protein] (PMID 30148989)
- beta-eudesmol inhibits the reaction [OVAL protein results in increased expression of CXCL2 protein] (PMID 30148989)
- beta-eudesmol inhibits the reaction [OVAL protein results in increased expression of ICAM1 protein] (PMID 30148989)
- beta-eudesmol inhibits the reaction [OVAL protein results in increased expression of IL1B protein] (PMID 30148989)
- beta-eudesmol inhibits the reaction [OVAL protein results in increased expression of TNF protein] (PMID 30148989)
- beta-eudesmol inhibits the reaction [OVAL protein results in increased expression of TSLP protein] (PMID 30148989)

Effects on cell and tissue processes:
- beta-eudesmol inhibits the reaction [OVAL protein results in increased eosinophil extravasation], in Nasal Mucosa, Eosinophils (PMID 30148989)
- beta-eudesmol inhibits the reaction [OVAL protein results in increased eosinophil migration], in Nasal Mucosa (PMID 30148989)
- beta-eudesmol inhibits the reaction [[OVAL protein results in increased histamine biosynthetic process] which results in increased abundance of Histamine], in Serum (PMID 30148989)
- beta-eudesmol inhibits the reaction [OVAL protein results in increased positive regulation of NF-kappaB transcription factor activity], in Nasal Mucosa (PMID 30148989)
